Pathway figure: PA induces the upregulation of PGC-1A expression via multiple signaling pathways
Paper: Immune and Neuroprotective Effects of Physical Activity on the Brain in Depression. Cristy Phillips, et al. Front Neurosci. 2018;12:498. PMC6070639, F2
Candidate Homo sapiens genes, from OCR of the figure and alias matching: IGF1, TFAM, GPX1, MTOR, NRF1, PGC

Caption: PA induces the upregulation of PGC-1α expression via multiple signaling pathways. Included among the pathway inputs are contributions from β-adrenergic receptor signaling, Ca2+, AMPK, ROS, and NO. Cytosolic PGC-1α protein translocates to the nucleus and mitochondria once activated. Various transcription factors can modulate metabolic processes, including MEF2, FoxO, ATF, and CREB. In turn, the factors are impinged upon by a multiplicity of signaling pathways. For instance, PA and cytokines activate p38 MAPK, which then induces the activation of MEF2 and ATF2. Insulin activates AKT, which then inhibits FoxO. PGC-1α and NFkB family p60 subunits reciprocally modulate one another to regulate inflammatory pathways.
